# PMT4 dolichyl-phosphate-mannose-protein mannosyltransferase complex
Organism: Saccharomyces cerevisiae S288C
Complex Portal accession: CPX-3039
Also called: PMT4 dolichyl-phosphate-mannose-protein mannosyltransferase homodimer
Assembly: Homodimer

Initiates protein O-mannosylation by catalyzing the transfer of a mannosyl residue from dolichol-phosphate-beta-D-Mannose to Ser and Thr residues of proteins in an alpha-D-mannosidic linkage. O-mannosyl glycans are important for the stability, localization and/or function of various secretory and membrane proteins and hence cell wall integrity. Acts on membrane-bound proteins.

Properties: Endoplasmic reticulum membrane glycoproteins comprising seven transmembrane spanning domains. An Asp-Glu motif in the hydrophilic loop between transmembrane domain 1 and 2 is required for dimerization.

Gene Ontology: endoplasmic reticulum membrane (GO:0005789); dolichyl-phosphate-mannose-protein mannosyltransferase Pmt4p homodimer complex (GO:0097586); fungal-type cell wall biogenesis (GO:0009272); dolichyl-phosphate-mannose-protein mannosyltransferase activity (GO:0004169); protein O-linked mannosylation (GO:0035269); regulation of endoplasmic reticulum unfolded protein response (GO:1900101)

Components:
PMT4 (Dolichyl-phosphate-mannose--protein mannosyltransferase 4, UniProt P46971), 2 copies

EC: 2.4.1.109
Rhea reactions: RHEA:17377
Evidence: physical interaction evidence used in manual assertion (ECO:0000353); intact:EBI-9301977
References: PMID 23434682